Possible Mus musculus genes, matched automatically to the figure's text: oh, Stat3, Tnf, Il1

Caption: Apigenin exerts anti-inflammatory and pro-healing effects during wound repair via regulation of the JAK1/STAT3 pathway
Paper: Apigenin ameliorates postoperative inflammation and accelerates wound healing in a rat model of perianal abscess by targeting the JAK1/STAT3 pathway in macrophages. Ruixue Dai, et al. Front Immunol. 2026 Jan 28;17(NA). PMC12890627, F9
Pathway figure: Apigenin ameliorates postoperative inflammation and accelerates wound healing in a rat model of perianal abscess by targeting the JAK1/STAT3 pathway in macrophages
